Pathway figure: Update Breast Cancer 2022 Part 4 – Advanced-Stage Breast Cancer
Paper: Update Breast Cancer 2022 Part 4 – Advanced-Stage Breast Cancer. Bahriye Aktas, et al. Geburtshilfe Frauenheilkd. 2022 Sep;82(9):922-931. PMC9470282, F3

Caption: The PI3K/AKT/PTEN signaling pathway .
